Air Pollution: Mechanisms of Neuroinflammation & CNS Disease
Air Pollution: Mechanisms of Neuroinflammation & CNS Disease. Michelle L. Block, et al. Trends Neurosci. ;32(9):506-516. PMC2743793, F1

Air pollution is a complex toxin causing diverse CNS pathology through several interrelated mechanisms that may lead to CNS disease. These effects can be categorized into four major groups: 1) Systemic inflammation; 2) Particulate matter; 3) Adsorbed compounds; 4) Ozone. While some CNS effects have been attributed to specific components of air pollution, a single clear pathway responsible for CNS damage has yet to be identified. In fact, due to the complex nature of this environmental toxin it is very likely that CNS pathology is due to the synergistic interaction of the multiple pathways listed here, making air pollution a potent, biologically relevant environmental exposure and a significant challenge for mechanistic inquiry. Black dots depict particulate matter.

Candidate Homo sapiens genes, from OCR of the figure and alias matching: COX6A2, COX5B, COX6B1, COX7A1, COX8A, COX7A2, COX6A1, REL, COX4I1, COX6B2, IL18, COX7B, COX17, COX11, COX4I2, TNF, NFKB2, RELA, HLA-DRB1, NFKB1, RELB, HLA-DRA, COX15, CD14, GFAP, COX5A, COX8C, COX7B2, HLA-DRB5, COX10
